Pathway: glyoxylate cycle
Organism: Corynebacterium glutamicum (strain ATCC 13032 / DSM 20300 / JCM 1318 / BCRC 11384 / CCUG 27702 / LMG 3730 / NBRC 12168 / NCIMB 10025 / NRRL B-2784 / 534)

Class: Carbohydrate metabolism

Sub-pathway: (S)-malate from isocitrate
Step 1 of 2: Isocitrate lyase, gene aceA (Cgl2331), UniProt P42449, EC 4.1.3.1
  D-threo-isocitrate = glyoxylate + succinate [RHEA:13245] PMID:8206824
  Cofactors: Mg(2+)
  Regulation: Inhibited by 3-phosphoglycerate, 6-phosphogluconate, phosphoenolpyruvate (PEP), fructose 1,6-bisphosphate, glycolate, oxalate, and itaconate.
  Function: Involved in the metabolic adaptation in response to environmental changes. Catalyzes the reversible formation of succinate and glyoxylate from isocitrate, a key step of the glyoxylate cycle, which operates as an anaplerotic route for replenishing the tricarboxylic acid cycle during growth on fatty acid substrates.
  Evidence for the pathway: curator inference (PMID:8206824)
Step 2 of 2: Malate synthase G, gene glcB (Cgl2329), UniProt P42450, EC 2.3.3.9
  glyoxylate + acetyl-CoA + H2O = (S)-malate + CoA + H(+) [RHEA:18181] PMID:7812449
  Cofactors: Mg(2+)
  Regulation: Inhibited by oxalate, glycolate and ATP.
  Location: Cytoplasm
  Evidence for the pathway: by sequence model
